EC 2.4.1.41: polypeptide N-acetylgalactosaminyltransferase (BRENDA) (part 7 of 8)
Reaction: UDP-N-acetyl-alpha-D-galactosamine + polypeptide = UDP + N-acetyl-alpha-D-galactosaminyl-polypeptide

Bhat, N.; Wojczyk, B.S.; DeCicco, M.; Castrodad, C.; Spitalnik, S.L.; Ward, H.D. Identification of a family of four UDP-polypeptide N-acetylgalactosaminyl transferases in Cryptosporidium species (2013), Mol. Biochem. Parasitol., 191, 24-27.
Organisms: Cryptosporidium hominis, Cryptosporidium muris, Cryptosporidium parvum
Substrates and products: almost no activity with polypeptides biotin-EA2-7, biotin-MUC5AC, and no activity with polypeptide MUC5AC-biotin [Cryptosporidium parvum, Cryptosporidium hominis, Cryptosporidium muris]; UDP-N-acetyl-alpha-D-galactosamine + polypeptide biotin-EA2 -> UDP + N-acetyl-alpha-D-galactosaminyl-polypeptide biotin-EA2 (sequence biotin-PTTDSTTPAPTTK, second highest activity) [Cryptosporidium parvum, Cryptosporidium hominis, Cryptosporidium muris]; UDP-N-acetyl-alpha-D-galactosamine + polypeptide biotin-EA2-2 -> UDP + N-acetyl-alpha-D-galactosaminyl-polypeptide biotin-EA2-2 (sequence biotin-PTTDSTTPAPTTK) [Cryptosporidium parvum, Cryptosporidium hominis, Cryptosporidium muris]; UDP-N-acetyl-alpha-D-galactosamine + polypeptide EA2-biotin -> UDP + N-acetyl-alpha-D-galactosaminyl-polypeptide EA2-biotin (sequence PTTDSTTPAPTTK-biotin) [Cryptosporidium parvum, Cryptosporidium hominis, Cryptosporidium muris]; UDP-N-acetyl-alpha-D-galactosamine + polypeptide GRA2-biotin -> UDP + N-acetyl-alpha-D-galactosaminyl-polypeptide GRA2-biotin (highest activity) [Cryptosporidium parvum, Cryptosporidium hominis, Cryptosporidium muris]; UDP-N-acetyl-alpha-D-galactosamine + polypeptide MUC5AC-3,13-biotin -> UDP + N-acetyl-alpha-D-galactosaminyl-polypeptide MUC5AC-3,13-biotin (sequence biotin-GTTPSPVPTTSTTSAP) [Cryptosporidium parvum, Cryptosporidium hominis, Cryptosporidium muris]
Localisation: membrane [Cryptosporidium parvum, Cryptosporidium hominis, Cryptosporidium muris]
Source tissue: sporozoite [Cryptosporidium parvum, Cryptosporidium hominis, Cryptosporidium muris]
Application: medicine (the enzyme serves as targets for intervention in cryptosporidiosis) [Cryptosporidium parvum, Cryptosporidium hominis, Cryptosporidium muris]
Names used: ppGalNAc-T1 (isoform) [Cryptosporidium parvum, Cryptosporidium hominis, Cryptosporidium muris]; ppGalNAc-T2 (isoform) [Cryptosporidium parvum, Cryptosporidium hominis, Cryptosporidium muris]; ppGalNAc-T3 (isoform) [Cryptosporidium parvum, Cryptosporidium hominis, Cryptosporidium muris]; ppGalNAc-T4 (isoform) [Cryptosporidium parvum, Cryptosporidium hominis, Cryptosporidium muris]; UDP N-acetyl-alpha-D-galactosamine:polypeptide N-acetylgalactosaminyl transferase [Cryptosporidium muris]; UDP N-acetyl-alpha-Dgalactosamine:polypeptide N-acetylgalactosaminyl transferase [Cryptosporidium parvum, Cryptosporidium hominis]; UDP-polypeptide N-acetylgalactosaminyl transferase [Cryptosporidium parvum, Cryptosporidium hominis, Cryptosporidium muris]

Wang, R.; Yu, C.; Zhao, D.; Wu, M.; Yang, Z. The mucin-type glycosylating enzyme polypeptide N-acetylgalactosaminyltransferase 14 promotes the migration of ovarian cancer by modifying mucin 13 (2013), Oncol. Rep., 30, 667-676.
Organisms: Homo sapiens
Natural substrates and products: UDP-N-acetyl-alpha-D-galactosamine + polypeptide MUC13 -> UDP + N-acetyl-alpha-D-galactosaminyl-polypeptide MUC13 (isoform GALNT14 contributes to the glycosylation of peptide MUC13, which is significantly higher in ovarian cancer cells compared with the normal/benign ovary tissues)
Function: physiological function (isoform GALNT14 contributes to ovarian carcinogenesis through aberrant glycosylation of MUC13, but not through the interleukin-8 pathway)
Expression: interleukin-8 has no remarkable effect on the expression of isoform GALNT14; up-regulated (extracellular signal-regulated kinase 1/2 inhibitor modulates the expression levels of isoform GALNT14)
Source tissue: HO-8910 cell; HO-8910PM; OVCAR-3 cell; SKOV-3 cell
Names used: GALNT14; polypeptide N-acetylgalactosaminyltransferase 14

Wang, Z.Q.; Bachvarova, M.; Morin, C.; Plante, M.; Gregoire, J.; Renaud, M.C.; Sebastianelli, A.; Bachvarov, D. Role of the polypeptide N-acetylgalactosaminyltransferase 3 in ovarian cancer progression: possible implications in abnormal mucin O-glycosylation (2014), Oncotarget, 5, 544-560.
Organisms: Homo sapiens
Natural substrates and products: UDP-N-acetyl-alpha-D-galactosamine + polypeptide Muc1 -> UDP + N-acetyl-alpha-D-galactosaminyl-polypeptide Muc1
Function: malfunction (knockdown of the isoform GALNT3 expression in epithelial ovarian cancer cells leads to sharp decrease of cell proliferation and induced S-phase cell cycle arrest. Additionally, GALNT3 suppression significantly inhibits epithelial ovarian cancer cell migration and invasion. GALNT3 knockdown is also accompanied with increase of the cell adhesion molecules beta-catenin and E-cadherin)
Expression: up-regulated (isoform GALNT3 is strongly overexpressed in high-grade serous epithelial ovarian tumors as compared to normal ovarian tissue)
Source tissue: A-2780 cell; serous adenocarcinoma cell
Application: medicine (isoform GALNT3 expression significantly correlates with shorter progression-free survival intervals in epithelial ovarian cancer patients with advanced disease)
Names used: GALNT3; polypeptide N-acetylgalactosaminyltransferase 3

Gomez, H.; Rojas, R.; Patel, D.; Tabak, L.A.; Lluch, J.M.; Masgrau, L. A computational and experimental study of O-glycosylation. Catalysis by human UDP-GalNAc polypeptide:GalNAc transferase-T2 (2014), Org. Biomol. Chem., 12, 2645-2655.
Organisms: Homo sapiens
Protein: GALNT2 (Q10471)
Natural substrates and products: no activity with 2'-deoxy-alpha-D-galactosamine or 2'-oxymethyl-alpha-D-galactosamine; UDP-N-acetyl-alpha-D-galactosamine + polypeptide EA2 -> UDP + N-acetyl-alpha-D-galactosaminyl-polypeptide EA2 (sequence PTTDSTTPAPTTK)
Variants: E334Q (the mutant shows strongly reduced activity compared to the wild type enzyme); N335A (the mutant shows strongly reduced activity compared to the wild type enzyme); N335D (the mutant shows strongly reduced activity compared to the wild type enzyme); N335H (the mutant shows strongly reduced activity compared to the wild type enzyme); N335S (the mutant shows strongly reduced activity compared to the wild type enzyme); R362K (the mutant shows strongly reduced activity compared to the wild type enzyme)
Cloning: expressed in COS-7 cells
Names used: GalNAc-T2; UDP-GalNAc polypeptide:GalNAc transferase-T2; UDP-N-acetylgalactosamine polypeptide: N-acetylgalactosaminyl-transferase

Mochizuki, Y.; Ito, K.; Izumi, H.; Kohno, K.; Amano, J. Expression of polypeptide N-acetylgalactosaminyl transferase-3 and its association with clinicopathological factors in thyroid carcinomas (2013), Thyroid, 23, 1553-1560.
Organisms: Homo sapiens
Protein: GALNT3 (Q14435)
Expression: up-regulated (isoform GalNAc-T3 is highly expressed in papillary carcinomas that have invaded beyond the thyroid capsule)
Source tissue: thyroid cancer cell; thyroid follicular epithelial cell
Application: medicine (isoform GalNAc-T3 expression is an indicator of tumor differentiation in thyroid carcinoma)
Names used: GalNAc-T3; polypeptide N-acetylgalactosaminyl transferase-3

Yao, X.; Ei-Samahy, M.A.; Feng, X.; Zhang, T.; Li, F.; Zhang, G.; Pang, J.; Nie, H.; Wang, F. Expression and localization of polypeptide N-acetylgalactosaminyltransferase-like protein 5 in the reproductive organs and sperm of Hu sheep (2017), Anim. Reprod. Sci., 187, 159-166 .
Organisms: Ovis aries
Protein: W5PDL7 (isoform GalNT5)
Source tissue: ovary (GALNTL5 protein is mainly located in the theca and granulosa cells of the ovary); semen (GALNTL5 gene expression is significantly higher in ejaculated sperm than in cauda epididymal sperm. GALNTL5 is strongly localized in the mid-piece and head of ejaculated sperm, and in the head-tail coupling apparatus and acrosome of cauda epididymal sperm. The amount of GALNTL5 protein in seminal plasma is significantly higher than in ejaculated sperm); uterus (highest levels of GALNTL5 mRNA and protein occur in the uterine horn and oviductal ampulla and the lowest in the uterine cervix and oviductal infundibulum. GALNTL5 protein is mainly located in luminal and glandular epithelial cells of the uterus and oviduct)
Names used: GalNT5

Xu, J.; Morio, A.; Morokuma, D.; Nagata, Y.; Hino, M.; Masuda, A.; Li, Z.; Mon, H.; Kusakabe, T.; Lee, J.M. A functional polypeptide N-acetylgalactosaminyltransferase (PGANT) initiates O-glycosylation in cultured silkworm BmN4 cells (2018), Appl. Microbiol. Biotechnol., 102, 8783-8797 .
Organisms: Bombyx mori
Protein: H9JHA7
Substrates and products: UDP-N-acetyl-alpha-D-galactosamine + human proteoglycan 4 -> UDP + N-acetyl-alpha-D-galactosaminyl-(human proteoglycan 4); UDP-N-acetyl-alpha-D-galactosamine + peptide EA2 -> UDP + N-acetyl-alpha-D-galactosaminyl-(peptide EA2)
Function: physiological function (PGANT2 initiates core 1 O-glycosylation in cultured silkworm BmN4 cells)
Localisation: Golgi apparatus
Source tissue: Pgant2 expresses ubiquitously in silkworm tissues and cultured cells and during development
Names used: bgibmga008904; PGANT2

Tang, J.; Zheng, H.; Chen, L.; Gao, S.; Shi, X.; Liu, J.; Xu, L. Isoform-specific regulation of osteogenic factors by polypeptide N-acetylgalactosaminyltransferases 1 and 4 (2017), Biochem. Biophys. Res. Commun., 482, 1449-1454 .
Organisms: Mus musculus
Protein: Galnt4 (O08832), Galnt1 (O08912) (Galnt4 (O08832): isoform GALNT4; Galnt1 (O08912): isoform GALNT1)
Function: physiological function (both GalNAc-T1 and -T4 isoforms are highly expressed during osteogenesis of MC3T3-E1 pre-osteoblasts and their knockdown by short hairpin RNA decreases osteoblast formation and bone mineralization. Knockdown of GalNAc-T1 or -T4 decreases mRNA and protein levels of bone sialoprotein. Knockdown of GalNAc-T1 decreases mRNA levels of osteocalcin and osteoprotegerin. Knockdown of T1 or T4 isoforms does not change the expression of osteopontin, COLLI, receptor activator for nuclear factor-kappaB ligand and transforming growth factor-beta); physiological function (both GalNAc-T1 and -T4 isoforms are highly expressed during osteogenesis of MC3T3-E1 pre-osteoblasts and their knockdown by short hairpin RNA decreases osteoblast formation and bone mineralization. Knockdown of GalNAc-T1 or -T4 decreases mRNA and protein levels of bone sialoprotein. Knockdown of GalNAc-T4 decreases mRNA levels osteocalcin, osteoprotegerin and vitamin D receptor. Knockdown of T1 or T4 isoforms does not change the expression of osteopontin, COLLI, receptor activator for nuclear factor-kappaB ligand and transforming growth factor-beta)
Source tissue: MC3T3-E1 cell
Names used: GALNT1; Galnt4

Shan, A.; Lu, J.; Xu, Z.; Li, X.; Xu, Y.; Li, W.; Liu, F.; Yang, F.; Sato, T.; Narimatsu, H.; Zhang, Y. Polypeptide N-acetylgalactosaminyltransferase 18 non-catalytically regulates the ER homeostasis and O-glycosylation (2019), Biochim. Biophys. Acta, 1863, 870-882 .
Organisms: Homo sapiens
Protein: GALNT18 (Q6P9A2) (isoform Galnt18)
Function: physiological function GalNAc-T18 silencing in cells decreases O-glycosylation levels and activates ER stress leading to apoptosis. After treatment with chaperone 4-phenylbutyric acid or forced expression of GalNAc-T18 in the GalNAc-T18 knockdown cell, these defects can be significantly alleviated. GalNAc-T18 exerts its functions in O-glycosylation and ER stress via a non-catalytic mechanism. Both wild-type GalNT18 and mutant H253D show no catalytic activity in vitro, but both of them can rescue the O-glycosylation defect of GalNAc-T18 knockdown cells
Localisation: endoplasmic reticulum predominant localization
Source tissue: A-549 cell; PC-12 cell
Post-translational modification: glycoprotein full length GalNAc-T18 carries high-mannose N-glycan
Variants: H253D catalytically dead Mn2+ binding site mutant
Names used: GalNAc-T18; Galnt18; NM_001079884

Lackman, J.J.; Goth, C.K.; Halim, A.; Vakhrushev, S.Y.; Clausen, H.; Petaejae-Repo, U.E. Site-specific O-glycosylation of N-terminal serine residues by polypeptide GalNAc-transferase 2 modulates human delta-opioid receptor turnover at the plasma membrane (2018), Cell. Signal., 42, 184-193 .
Organisms: Homo sapiens
Protein: GALNT2 (Q10471) (isoform GalNAc-T2)
Substrates and products: UDP-N-acetyl-alpha-D-galactosamine + delta-opioid receptor -> UDP + N-acetyl-alpha-D-galactosaminyl-delta-opioid receptor
Function: physiological function (isoform GalNAc-T2 is the specific regulator of O-glycosylation of Ser6, Ser25 and Ser29 in the N-terminal ectodomain of the receptor. Single-nucleotide polymorphism F27C of the receptor alters O-glycosylation of the receptor in efficiency as well as in glycosite usage. The absence of O-glycans results in decreased receptor levels at the plasma membrane due to enhanced turnover. Mutation of the identified O-glycosylation sites leads to a decrease in the number of ligand binding competent receptors and impaired agonist-mediated inhibition of cyclic AMP accumulation in HEK-293 cells)
Names used: GalNAc-T2

BRENDA reference 756704
Organisms: Homo sapiens
Protein: GALNT4 (Q8N4A0) (isoform GALNT4)
Application: medicine (isoform GalNAc-T4 shows a stage-dependent expression at the different stages of colorectal cancer in 62 pair-matched tumor/normal tissues. GalNAc-T4 expression is significantly induced at stage I and II but not at stage III and IV. Overexpression of GalNAc-T4 in colorectal cancer cells enhances colony formation and sphere formation. Knockdown of GalNAc-T4 in colorectal cancer cells increases the cell migration and invasion, and leads to an epithelial-mesenchymal transition-like transition. Loss of GalNAc-T4 contributes to the dedifferentiation of colorectal cancer cells and high expression of GalNAc-T4 correlates to a good prognosis of patients)
Names used: Galnt4

Choi, J.; Wagner, L.J.S.; Timmermans, S.B.P.E.; Malaker, S.A.; Schumann, B.; Gray, M.A.; Debets, M.F.; Takashima, M.; Gehring, J.; Bertozzi, C.R. Engineering orthogonal polypeptide GalNAc-transferase and UDP-sugar pairs (2019), J. Am. Chem. Soc., 141, 13442-13453 .
Organisms: Homo sapiens
Protein: GALNT2 (Q10471) (isoform GalNAc-T2)
Substrates and products: UDP-N-((2S)-2-azidopropanoyl)-alpha-D-galactosamine + peptide EA2-biotin -> UDP + N-((2S)-2-azidopropanoyl)-alpha-D-galactosaminyl-peptide EA2-biotin (i.e. PTTDSTTPAPTTKK-biotin); UDP-N-acetyl-alpha-D-galactosamine + peptide EA2-biotin -> UDP + N-acetyl-alpha-D-galactosaminyl-peptide EA2-biotin (i.e. PTTDSTTPAPTTKK-biotin); UDP-N-hex-5-ynoyl-alpha-D-galactosamine + peptide EA2-biotin -> UDP + N-hex-5-ynoyl-alpha-D-galactosaminyl-peptide EA2-biotin (i.e. PTTDSTTPAPTTKK-biotin)
KM: 0.0026 mM for UDP-N-hex-5-ynoyl-alpha-D-galactosamine (mutant 253A/L310A, pH 7.4, 37°C); 0.03 mM for UDP-N-acetyl-alpha-D-galactosamine (wild-type, pH 7.4, 37°C); 0.043 mM for UDP-N-((2S)-2-azidopropanoyl)-alpha-D-galactosamine (mutant 253A/L310A, pH 7.4, 37°C)
kcat: 0.158 s-1 for UDP-N-hex-5-ynoyl-alpha-D-galactosamine (mutant 253A/L310A, pH 7.4, 37°C); 0.566 s-1 for UDP-N-((2S)-2-azidopropanoyl)-alpha-D-galactosamine (mutant 253A/L310A, pH 7.4, 37°C); 0.813 s-1 for UDP-N-acetyl-alpha-D-galactosamine (wild-type, pH 7.4, 37°C)
kcat/KM: 13 mM-1 s-1 for UDP-N-((2S)-2-azidopropanoyl)-alpha-D-galactosamine (mutant 253A/L310A, pH 7.4, 37°C); 28 mM-1 s-1 for UDP-N-acetyl-alpha-D-galactosamine (wild-type, pH 7.4, 37°C); 61 mM-1 s-1 for UDP-N-hex-5-ynoyl-alpha-D-galactosamine (mutant 253A/L310A, pH 7.4, 37°C)
Variants: F361A (minimal residual activity); F361S (minimal residual activity); I253A (reduced activity with substrate UDP-GalNAc); I253A/L310A (UDP-GalNAc is a poor substrate, some UDP-GalNAc analogs with longer or branched N-acyl chains are better substrates for mutant I253A/L310A than for wild-type); L310A (reduced activity with substrate UDP-GalNAc)
Application: analysis (development of a bump-hole chemical reporter system for studying GalNAc-T activity in vitro. GalNAc-T2 ire rationally engineered to contain an enlarged active site (hole) and probed with a collection of 20 (bumped) uridine diphosphate N-acetylgalactosamine analogs to identify enzyme-substrate pairs that retain peptide specificities but are otherwise completely orthogonal to native enzyme-substrate pairs. The approach is applicable to multiple GalNAc-T isoenzymes, including GalNAc-T1 and -T2 that prefer nonglycosylated peptide substrates and GalNAcT-10 that prefers a preglycosylated peptide substrate)

Xu, Y.; Pang, W.; Lu, J.; Shan, A.; Zhang, Y. Polypeptide N-acetylgalactosaminyltransferase 13 contributes to neurogenesis via stabilizing the mucin-type O-glycoprotein podoplanin (2016), J. Biol. Chem., 291, 23477-23488 .
Organisms: Mus musculus
Protein: Galnt13 (Q8CF93)
Substrates and products: UDP-N-acetyl-alpha-D-galactosamine + mucin-type O-glycoprotein podoplanin -> UDP + N-acetyl-alpha-D-galactosaminyl-mucin-type O-glycoprotein podoplanin
Function: physiological function knockout of GalNAc-T13 in P19 cells suppresses not only neural induction but also neuronal differentiation. The effects are at least partly mediated by the mucin-type O-glycoprotein podoplanin. Knockdown of podoplanin leads to a similar inhibition of neuronal differentiation and podoplanin is significantly reduced at the posttranscriptional level after GalNAc-T13 knockout. Podoplanin acts as a substrate of GalNAc-T13 and the ppGalNAc-T13-mediated O-glycosylation on podoplanin is important for its stability
Expression: expression of GalNAc-T13 is dramatically upregulated during early neurogenesis in mouse embryonic brains (up-regulated)
Source tissue: brain; P-19 cell
Names used: GalNAc-T13; Galnt13

Goth, C.K.; Tuhkanen, H.E.; Khan, H.; Lackman, J.J.; Wang, S.; Narimatsu, Y.; Hansen, L.H.; Overall, C.M.; Clausen, H.; Schjoldager, K.T.; Petaejae-Repo, U.E. Site-specific O-glycosylation by polypeptide N-acetylgalactosaminyltransferase 2 (GalNAc-transferase T2) co-regulates beta1-adrenergic receptor N-terminal cleavage (2017), J. Biol. Chem., 292, 4714-4726 .
Organisms: Homo sapiens
Protein: GALNT2 (Q10471)
Substrates and products: 5 UDP-N-acetyl-alpha-D-galactosamine + beta1-adrenergic receptor -> 5 UDP + (N-acetyl-alpha-D-galactosaminyl)5-beta1-adrenergic receptor
Function: physiological function (polypeptide GalNAc-transferase 2 specifically O-glycosylates beta1-adrenergic receptor at five residues in the extracellular N-terminus, including the Ser49 residue at the location of the common S49G single-nucleotide polymorphism. GalNAc-T2 coregulates the metalloproteinase-mediated limited proteolysis of beta1-adrenergic receptor. Impaired O-glycosylation and enhanced proteolysis lead to attenuated receptor signaling)
Names used: GalNAc-transferase T2; GALNT2

Hintze, J.; Ye, Z.; Narimatsu, Y.; Madsen, T.D.; Joshi, H.J.; Goth, C.K.; Linstedt, A.; Bachert, C.; Mandel, U.; Bennett, E.P.; Vakhrushev, S.Y.; Schjoldager, K.T. Probing the contribution of individual polypeptide GalNAc-transferase isoforms to the O-glycoproteome by inducible expression in isogenic cell lines (2018), J. Biol. Chem., 293, 19064-19077 .
Organisms: Homo sapiens
Protein: GALNT2 (Q10471), GALNT11 (Q8NCW6) (GALNT2 (Q10471): isoform GalNAc-T2; GALNT11 (Q8NCW6): isoform GalNAc-T11)
Function: physiological function (isoform GalNAc-T11-specific glycosites are glycosylated in a dose-dependent manner and induction of GalNAc-T11 produces discrete glycosylation effects without affecting the major part of the O-glycoproteome. Responder proteins are the LA-2 module in VLDLR (70KTCAESDFVCNNGQCVPSR88), a glycosite just C-terminal to the single LA module in SPINT1 (328HPVCSGTCQPTQFR341), a class A repeat in LRP1 (873CDGDNDCLDNSDEAPALCHQHTCPSDR899), BCR-associated protein 29/BCAP29, cathepsin D/CTSD, neuferricin/CYB5D2, HLA-A, GRP-78/HSPA5/BiP, podocalyxin/PODXL, xyloside xylosyltransferase 1/XXYLT1, and golgin 1/GLG1); physiological function (isoform GalNAc-T2-specific glycosites are glycosylated in a dose-dependent manner and induction of GalNAc-T2 produces discrete glycosylation effects without affecting the major part of the O-glycoproteome. Responder proteins are GRP-78/HSPA5/BiP (634LYGSAGPPPTGEEDTAEKDEL654), PAPS transporter 1/SLC35B2 (137SYGATATSPGER148), 4Gal-T3/B4GALT3 (219SFPDQFSTGEPPALDEVPEVR239) (ambiguous glycosites italicized), calnexin/CANX (62APVPTGEVYFADSFDR77), GP73/GOLM1 (233SQTPAPSSEVVLDSK247 and 233SQTPAPSSE241), LRP11 (299AAYSTGGCLHTCSR312), TGN46/TGOLN2 (346MSGSASSENR355), and carboxypeptidase D/CPD (219SFPDQFSTGEPPALDEVPEVR239))
Cloning: expression in HEK-293 cell
Application: analysis (development of isogenic cell-model systems withTet-On inducible expression of GalNAc-T genes GALNT2 and GALNT11 in a knockout background in HEK-293 cells to identify O-glycopeptides differentially affected by induction of GalNAc-T2 or -T11)
Names used: GalNAc-T11; GalNAc-T2; GALNT11; GALNT2

Peluso, G.; Tian, E.; Abusleme, L.; Munemasa, T.; Mukaibo, T.; Ten Hagen, K.G. Loss of the disease-associated glycosyltransferase Galnt3 alters Muc10 glycosylation and the composition of the oral microbiome (2020), J. Biol. Chem., 295, 1411-1425 .
Organisms: Mus musculus
Protein: Galnt3 (P70419) (isoform Galnt3)
Substrates and products: UDP-N-acetyl-alpha-D-galactosamine + polypeptide Muc10 -> UDP + N-acetyl-alpha-D-galactosaminyl-polypeptide Muc10
Function: physiological function (loss of Galnt3 results in changes in the structure, composition, and stability of the oral microbiome. The major secreted salivary mucin, Muc10, is an in vivo substrate of Galnt3)
Source tissue: salivary gland (Galnt3 is the major O-glycosyltransferase expressed in the secretory cells of salivary glands)
Application: medicine (isoform Galnt3-deficient mice serve as a model for the disease hyperphosphatemic familial tumoral calcinosis)
Names used: GALNT3

Kato, K.; Hansen, L.; Clausen, H. Polypeptide N-acetylgalactosaminyltransferase-associated phenotypes in mammals (2021), Molecules, 26, 5504.
Organisms: Homo sapiens, Mus musculus, Rattus norvegicus
Protein: GALNT9 (Q9HCQ5), GALNT2 (Q10471), GALNT3 (Q14435), GALNT4 (Q8N4A0), GALNT6 (Q8NCL4), GALNT11 (Q8NCW6), GALNT12 (Q8IXK2), GALNT13 (Q8IUC8), GALNT14 (Q96FL9), GALNT7 (Q86SF2), GALNT18 (Q6P9A2), GALNT8 (Q9NY28), GALNT10 (Q86SR1), GALNT15 (Q8N3T1), GALNT16 (Q8N428), GALNT17 (Q6IS24), GALNT19 (Q2L4S5) [Homo sapiens]; Galnt3 (P70419), Galnt1 (O08912), Galnt13 (Q8CF93), Galnt4 (O08832), Galnt2 (Q6PB93), Galnt7 (Q80VA0), Galnt10 (Q6P9S7), Galnt11 (Q921L8), Galnt16 (Q9JJ61), Galnt18 (Q8K1B9) [Mus musculus]; Galnt5 (O88422), Galnt7 (Q9R0C5), Galnt10 (Q925R7) [Rattus norvegicus]
Natural substrates and products: UDP-N-acetyl-alpha-D-galactosamine + [equatorin]-L-Thr138 -> UDP + [equatorin]-3-O-(N-acetyl-alpha-D-galactosaminyl)-L-Thr138 (a glycoprotein localized at the equatorial segment of the acrosome) [Homo sapiens]; UDP-N-acetyl-alpha-D-galactosamine + [FGF23]-L-Thr178 -> UDP + [FGF23]-3-O-(N-acetyl-alpha-D-galactosaminyl)-L-Thr178 (a furin-like proprotein convertase processing site of phosphaturic factor) [Mus musculus, Homo sapiens]; UDP-N-acetyl-alpha-D-galactosamine + [fibronectin]-L-threonine -> UDP + [fibronectin]-3-O-(N-acetyl-alpha-D-galactosaminyl)-L-threonine [Homo sapiens]; UDP-N-acetyl-alpha-D-galactosamine + [protein]-L-serine -> UDP + [protein]-3-O-(N-acetyl-alpha-D-galactosaminyl)-L-serine [Mus musculus, Homo sapiens, Rattus norvegicus]; UDP-N-acetyl-alpha-D-galactosamine + [protein]-L-threonine -> UDP + [protein]-3-O-(N-acetyl-alpha-D-galactosaminyl)-L-threonine [Mus musculus, Homo sapiens, Rattus norvegicus]
Substrates and products: GALNT7 has a preference for GalNAc-glycosylated substrates and functions as a follow-up enzyme [Homo sapiens]; human GalNAc-T10 displays strong activity for glycosylated peptides, but negligible catalytic activity toward non-glycosylated peptides [Homo sapiens, Mus musculus]; rat GalNAc-T10 serves as a follow-up enzyme (similar to resembles GalNAc-T7) and does not utilize non-glycosylated peptides as substrates [Rattus norvegicus]; Galnt11-deficient mice suffer from low-molecular-weight proteinuria [Mus musculus]; the enzyme uses peptide substrates [Homo sapiens]; the enzyme transfers GalNAc to a wide range of peptide substrates [Homo sapiens, Mus musculus]; human GalNAc-T18 has highly specific substrate specificity and only two peptides (GTTAKPTTLKPTE and GAGAEAPTPAPAGAGK) have been identified that can be glycosylated by the enzyme [Homo sapiens]; enzyme activity of GalNAc-T20 against peptides cannot be detected in vitro [Homo sapiens]; UDP-N-acetyl-alpha-D-galactosamine + [angiopoietin-like protein 3]-L-Thr226 -> UDP + [angiopoietin-like protein 3]-3-O-(N-acetyl-alpha-D-galactosaminyl)-L-Thr226 [Homo sapiens]; UDP-N-acetyl-alpha-D-galactosamine + [apolipoprotein C-III]-L-Thr74 -> UDP + [apolipoprotein C-III]-3-O-(N-acetyl-alpha-D-galactosaminyl)-L-Thr74 [Homo sapiens]; UDP-N-acetyl-alpha-D-galactosamine + [endocytic receptor megalin/LRP2]-L-threonine -> UDP + [endocytic receptor megalin/LRP2]-3-O-(N-acetyl-alpha-D-galactosaminyl)-L-threonine [Mus musculus]; UDP-N-acetyl-alpha-D-galactosamine + [equatorin]-L-Thr138 -> UDP + [equatorin]-3-O-(N-acetyl-alpha-D-galactosaminyl)-L-Thr138 [Homo sapiens]; UDP-N-acetyl-alpha-D-galactosamine + [FGF23]-L-Thr178 -> UDP + [FGF23]-3-O-(N-acetyl-alpha-D-galactosaminyl)-L-Thr178 [Homo sapiens]; UDP-N-acetyl-alpha-D-galactosamine + [fibronectin]-L-threonine -> UDP + [fibronectin]-3-O-(N-acetyl-alpha-D-galactosaminyl)-L-threonine (fibronectin is not glycosylated by GalNAc-T3 in vivo, but specifically by GalNAc-T6) [Homo sapiens]; UDP-N-acetyl-alpha-D-galactosamine + [GAGAEAPTPAPAGAGK]-L-threonine -> UDP + [GAGAEAPTPAPAGAGK]-3-O-(N-acetyl-alpha-D-galactosaminyl)-L-threonine [Homo sapiens]; UDP-N-acetyl-alpha-D-galactosamine + [GTTAKPTTLKPTE]-L-threonine -> UDP + [GTTAKPTTLKPTE]-3-O-(N-acetyl-alpha-D-galactosaminyl)-L-threonine [Homo sapiens]; UDP-N-acetyl-alpha-D-galactosamine + [Notch1]-L-threonine -> UDP + [Notch1]-3-O-(N-acetyl-alpha-D-galactosaminyl)-L-threonine [Homo sapiens]
Function: evolution (20 UDP-GalNAc:polypeptide N-acetylgalactosaminyl transferases (GalNAc-Ts) are encoded in a large gene family (GALNTs)) [Mus musculus, Homo sapiens, Rattus norvegicus]; evolution (20 UDP-GalNAc:polypeptide N-acetylgalactosaminyl transferases (GalNAc-Ts) are encoded in a large gene family (GALNTs). GalNAc-T3 activity is important for male infertility, consistent with the high GALNT3 expression in testis) [Mus musculus]; evolution (20 UDP-GalNAc:polypeptide N-acetylgalactosaminyl transferases (GalNAc-Ts) are encoded in a large gene family (GALNTs). Human GALNT10 is cloned as a homologue of human GALNT7) [Homo sapiens]; evolution (20 UDP-GalNAc:polypeptide N-acetylgalactosaminyl transferases (GalNAc-Ts) are encoded in a large gene family (GALNTs). Murine Galnt13 has been firstly cloned and published as a homologue of Galnt1) [Mus musculus]; malfunction (two of the GALNT genes, GALNT2 and GALNT3, are monogenic autosomal recessive inherited disease genes with well characterized phenotypes, whereas a broad spectrum of phenotypes is associated with the remaining 18 genes. Disruption of murine Galnt1 is not fatal and does not cause infertility, although Galnt1 deficiency does have moderate lethality and one-fourth of homozygous null mice, but not heterozygous mice, die in utero beyond E12.5 or before the age of one month for unknown reasons. The moderate lethality observed in Galnt1 null mice might indicate that other GalNAc-Ts could partially compensate for GalNAc-T1. Galnt1-inactivated mice show altered innate and adaptive immune cell trafficking correlating with decreased expression of E- and P-selectin ligands on neutrophils and decreased expression of L-selectin ligands on lymph node high endothelial venules (HEVs). Increased apoptosis of B cells in the germinal center, resulting in impaired IgG production, also occurs in GalNAc-T1-deficient mice. Loss of Galnt1 affects the early stages of murine organogenesis by disrupting secretion of components, especially laminin and collagen IV, of the basement membrane, which is a specialized extracellular matrix (ECM) that is important for mammalian development. Reduced cell proliferation and embryonic submandibular gland (SMG) growth, resulting in decreased integrin and FGF signaling, occur in Galnt1-deficient mice. Phenotypes, overview) [Mus musculus]; malfunction (two of the GALNT genes, GALNT2 and GALNT3, are monogenic autosomal recessive inherited disease genes with well characterized phenotypes, whereas a broad spectrum of phenotypes is associated with the remaining 18 genes. Phenotypes, overview. Associations of single nucleotide polymorphisms (SNPs) of GALNT2 with levels of plasma high-density lipoprotein cholesterol (HDL-C) and triglycerides (TG) in humans. Protein expression in plasma is not affected by GALNT2 deficiency) [Homo sapiens]; malfunction (two of the GALNT genes, GALNT2 and GALNT3, are monogenic autosomal recessive inherited disease genes with well characterized phenotypes, whereas a broad spectrum of phenotypes is associated with the remaining 18 genes. Phenotypes, overview. Multiple phenotypes occur in Galnt2-deficient rodent models) [Mus musculus]; malfunction (two of the GALNT genes, GALNT2 and GALNT3, are monogenic autosomal recessive inherited disease genes with well characterized phenotypes, whereas a broad spectrum of phenotypes is associated with the remaining 18 genes. Galnt3-deficient mice do not develop ectopic calcification, which is a phenotype in human HFTC, but GalNAc-T3W589R mice have this phenotype) [Mus musculus]; malfunction (two of the GALNT genes, GALNT2 and GALNT3, are monogenic autosomal recessive inherited disease genes with well characterized phenotypes, whereas a broad spectrum of phenotypes is associated with the remaining 18 genes. GALNT3 mutation can cause hyperphosphatemic familial tumoral calcinosis (HFTC) cases in humans, hyperostosis hyperphosphatemia syndrome (HHS) is another clinical feature of GALNT3 deficiency. The mechanism underlying HFTC caused by GALNT3 mutation is a lack of O-glycosylation on Thr178 in a furin-like proprotein convertase processing site of phosphaturic factor, FGF23, cleavage leads to inactivation of the factor. HFTC and HHS phenotypes, detailed overview. Overview of detected mutations in human GALNT3. The fraction of spermatozoa with equatorial expression of GalNAc-T3 is significantly lower in men with oligoteratoasthenozoospermia. GalNAc-T3 expression seems to be related to the quality of spermatozoa, and GalNAc-T3 deficiency may lead to impaired O-glycosylation of proteins and abnormal maturation and function of spermatozoa. Downregulation of both GalNAc-T3 and GalNAc-T6 in the ectopic endometrium contributes to the development of endometriosis) [Homo sapiens]
Function: malfunction (two of the GALNT genes, GALNT2 and GALNT3, are monogenic autosomal recessive inherited disease genes with well characterized phenotypes, whereas a broad spectrum of phenotypes is associated with the remaining 18 genes) [Mus musculus, Rattus norvegicus, Homo sapiens]; malfunction (two of the GALNT genes, GALNT2 and GALNT3, are monogenic autosomal recessive inherited disease genes with well characterized phenotypes, whereas a broad spectrum of phenotypes is associated with the remaining 18 genes. GalNAc-T4V506I carriers are shown to be associated with reduced risk of acute coronary syndrome (ACS), although the association is not significant in the haplotypic test) [Homo sapiens]; malfunction (two of the GALNT genes, GALNT2 and GALNT3, are monogenic autosomal recessive inherited disease genes with well characterized phenotypes, whereas a broad spectrum of phenotypes is associated with the remaining 18 genes. Expression of several GALNTs, including GALNT6, is altered in sporadic Alzheimer's disease progression in human brain. beta-Amyloid (A1-40 and A1-42) generation is reduced by overexpression of GalNAc-T6 without affecting the activities of secretases in vivo. Downregulation of both GalNAc-T3 and GalNAc-T6 in the ectopic endometrium contributes to the development of endometriosis) [Homo sapiens]; malfunction (two of the GALNT genes, GALNT2 and GALNT3, are monogenic autosomal recessive inherited disease genes with well characterized phenotypes, whereas a broad spectrum of phenotypes is associated with the remaining 18 genes. Human GALNT7 is positively associated with schizophrenia, although the association is not statistically significant in quantitative PCR analyses. And neuritic plaques, a core neuropathologic feature of Alzheimer's disease formed by beta-amyloid deposits, are positively associated with GALNT7) [Homo sapiens]; malfunction (two of the GALNT genes, GALNT2 and GALNT3, are monogenic autosomal recessive inherited disease genes with well characterized phenotypes, whereas a broad spectrum of phenotypes is associated with the remaining 18 genes. Expression of GALNT10 in the brain in mice might be related to human schizophrenia) [Homo sapiens]; malfunction (two of the GALNT genes, GALNT2 and GALNT3, are monogenic autosomal recessive inherited disease genes with well characterized phenotypes, whereas a broad spectrum of phenotypes is associated with the remaining 18 genes. Association between human GALNT11 and deterioration of kidney function. GALNT11 expression is related to heterotaxy, a congenital heart disease resulting from abnormalities in left-right body patterning. GALNT11 is associated with developmental delay, distinctive facial features and multiple congenital anomalies) [Homo sapiens]; malfunction (two of the GALNT genes, GALNT2 and GALNT3, are monogenic autosomal recessive inherited disease genes with well characterized phenotypes, whereas a broad spectrum of phenotypes is associated with the remaining 18 genes. Megalin shows reduced binding to endogenous ligands in the absence of Galnt11. GALNT11 expression is related to heterotaxy, a congenital heart disease resulting from abnormalities in left-right body patterning. GALNT11 deficiency affects the Notch signaling pathway) [Mus musculus]; malfunction (two of the GALNT genes, GALNT2 and GALNT3, are monogenic autosomal recessive inherited disease genes with well characterized phenotypes, whereas a broad spectrum of phenotypes is associated with the remaining 18 genes. GALNT12 is negatively associated with serum galactose-deficient IgA1 levels resulting in IgA nephropathy, and a single nucleotide polymorphism (SNP rs2295926, belonging to GALNT12) is strongly associated with rapid radiographic joint destruction in patients with rheumatoid arthritis) [Homo sapiens]; malfunction (relationship of GALNT13 overexpression with minor facial and digital anomalies, mild developmental delay during infancy and behavioral disorders, which might reflect high expression of GALNT13 in the brain) [Homo sapiens]